Organism: Homo sapiens

Regulation collected from pathway and interaction resources:
1. hsa-miR-574-3p targets the mRNA of [this gene product] [miRTarBase; PMID 32381753]
2. Binding partners, no direction known: GLUL [SPIKE; PMID 20936779]

Intercellular roles and location: intracellular, transmembrane

Target: MT-ND5
Identifier: P03915
Protein name: NADH-ubiquinone oxidoreductase chain 5